MNXR200900: reaction in the MetaNetX namespace

Reaction: N-acetyl-L-glutamine + H2O = acetate + L-glutamine
Mass and charge balanced.
Compounds:
- N-acetyl-L-glutamine (MNXM1368465; chebi:143879), C7H11N2O4, charge -1, SMILES CC(=O)N[C@@H](CCC(N)=O)C(=O)[O-]
- H2O (WATER; mnx:WATER), H2O, charge 0, SMILES [H]O[H]
- acetate (MNXM26; chebi:30089), C2H3O2, charge -1, SMILES CC(=O)[O-]
- L-glutamine (MNXM37; chebi:58359), C5H10N2O3, charge 0, SMILES NC(=O)CC[C@H]([NH3+])C(=O)[O-]

The same reaction in each source database:
- Rhea 67368: N-acetyl-L-glutamine + H2O = L-glutamine + acetate
